Leloup2004 - Mammalian Circadian Rhythm models for 23.8 and 24.2 hours timeperiod (BioModels MODEL1912070001)

This a model from the article:
Modeling the mammalian circadian clock: sensitivity analysis and multiplicity of oscillatory mechanisms.
Leloup JC, Goldbeter A. J Theor Biol. 2004 Oct 21;230(4):541-62. 15363675 ,
Abstract:
We extend the study of a computational model recently proposed for the mammalian circadian clock (Proc. Natl Acad. Sci. USA 100 (2003) 7051). The model, based on the intertwined positive and negative regulatory loops involving the Per, Cry, Bmal1, and Clock genes, can give rise to sustained circadian oscillations in conditions of continuous darkness. These limit cycle oscillations correspond to circadian rhythms autonomously generated by suprachiasmatic nuclei and by some peripheral tissues. By using different sets of parameter values producing circadian oscillations, we compare the effect of the various parameters and show that both the occurrence and the period of the oscillations are generally most sensitive to parameters related to synthesis or degradation of Bmal1 mRNA and BMAL1 protein. The mechanism of circadian oscillations relies on the formation of an inactive complex between PER and CRY and the activators CLOCK and BMAL1 that enhance Per and Cry expression. Bifurcation diagrams and computer simulations nevertheless indicate the possible existence of a second source of oscillatory behavior. Thus, sustained oscillations might arise from the sole negative autoregulation of Bmal1 expression. This second oscillatory mechanism may not be functional in physiological conditions, and its period need not necessarily be circadian. When incorporating the light-induced expression of the Per gene, the model accounts for entrainment of the oscillations by light-dark (LD) cycles. Long-term suppression of circadian oscillations by a single light pulse can occur in the model when a stable steady state coexists with a stable limit cycle. The phase of the oscillations upon entrainment in LD critically depends on the parameters that govern the level of CRY protein. Small changes in the parameters governing CRY levels can shift the peak in Per mRNA from the L to the D phase, or can prevent entrainment. The results are discussed in relation to physiological disorders of the sleep-wake cycle linked to perturbations of the human circadian clock, such as the familial advanced sleep phase syndrome or the non-24h sleep-wake syndrome.

This model was taken from the CellML repository and automatically converted to SBML.
The original model was: Leloup JC, Goldbeter A. (2004) - version02
The original CellML model was created by:
Lloyd, Catherine, May
[e-mail removed]
The University of Auckland
The Bioengineering Institute

This model originates from BioModels Database: A Database of Annotated Published Models (http://www.ebi.ac.uk/biomodels/). It is copyright (c) 2005-2011 The BioModels.net Team.
To the extent possible under law, all copyright and related or neighbouring rights to this encoded model have been dedicated to the public domain worldwide. Please refer to CC0 Public Domain Dedication for more information.

In summary, you are entitled to use this encoded model in absolutely any manner you deem suitable, verbatim, or with modification, alone or embedded it in a larger context, redistribute it, commercially or not, in a restricted way or not..

To cite BioModels Database, please use: Li C, Donizelli M, Rodriguez N, Dharuri H, Endler L, Chelliah V, Li L, He E, Henry A, Stefan MI, Snoep JL, Hucka M, Le Novère N, Laibe C (2010) BioModels Database: An enhanced, curated and annotated resource for published quantitative kinetic models. BMC Syst Biol., 4:92.
Publication: Modeling the mammalian circadian clock: sensitivity analysis and multiplicity of oscillatory mechanisms. | Leloup JC, Goldbeter A | Journal of theoretical biology , 10/ 2004 , Volume 230 , pages: 541-562 , PubMed ID: 15363675 | Unité de Chronobiologie théorique, Faculté des Sciences, Université Libre de Bruxelles, Campus Plaine, C.P. 231, B-1050 Brussels, Belgium. | We extend the study of a computational model recently proposed for the mammalian circadian clock (Proc. Natl Acad. Sci. USA 100 (2003) 7051). The model, based on the intertwined positive and negative regulatory loops involving the Per, Cry, Bmal1, and Clock genes, can give rise to sustained circadian oscillations in conditions of continuous darkness. These limit cycle oscillations correspond to circadian rhythms autonomously generated by suprachiasmatic nuclei and by some peripheral tissues. By using different sets of parameter values producing circadian oscillations, we compare the effect of the various parameters and show that both the occurrence and the period of the oscillations are generally most sensitive to parameters related to synthesis or degradation of Bmal1 mRNA and BMAL1 protein. The mechanism of circadian oscillations relies on the formation of an inactive complex between PER and CRY and the activators CLOCK and BMAL1 that enhance Per and Cry expression. Bifurcation diagrams and computer simulations nevertheless indicate the possible existence of a second source of oscillatory behavior. Thus, sustained oscillations might arise from the sole negative autoregulation of Bmal1 expression. This second oscillatory mechanism may not be functional in physiological conditions, and its period need not necessarily be circadian. When incorporating the light-induced expression of the Per gene, the model accounts for entrainment of the oscillations by light-dark (LD) cycles. Long-term suppression of circadian oscillations by a single light pulse can occur in the model when a stable steady state coexists with a stable limit cycle. The phase of the oscillations upon entrainment in LD critically depends on the parameters that govern the level of CRY protein. Small changes in the parameters governing CRY levels can shift the peak in Per mRNA from the L to the D phase, or can prevent entrainment. The results are discussed in relation to physiological disorders of the sleep-wake cycle linked to perturbations of the human circadian clock, such as the familial advanced sleep phase syndrome or the non-24h sleep-wake syndrome.

Format: SBML (L2V4)

Annotations: isDerivedFrom; BioModels Database MODEL0478895291; BioModels Database BIOMD0000000083; Taxonomy Homo sapiens; Gene Ontology entrainment of circadian clock by photoperiod; BioModels Database BIOMD0000000078; BioModels Database BIOMD0000000074; BioModels Database BIOMD0000000073; is; BioModels Database MODEL0478895291; isDescribedBy; BioModels Database BIOMD0000000073; BioModels Database BIOMD0000000083; BioModels Database BIOMD0000000078; BioModels Database BIOMD0000000074; PubMed 15363675; hasTaxon; Taxonomy Homo sapiens